GguR regulon
Azotobacter vinelandii AvOP, RegPrecise 3

Biological process: Glucuronate utilization; Glucarate utilization; Galacturonate utilization; Galactarate utilization
Regulator family: GntR/Others
Regulator locus tag: Avin_32950, Avin_05190
Regulog: GguR - Pseudomonadaceae
Regulator type: Transcription factor
Size: 2 genes in 2 operons
Method: comparative genomics reconstruction; positions are relative to the first gene's start codon

Regulated operons:
- kdgD. Site: AAGTCATACGATAACGT at -72 (score 4.9). Genes: kdgD (Avin_05220): 5-dehydro-4-deoxyglucarate dehydratase (EC 4.2.1.41).
- gguR. Sites: ATGTCATCATATGACTT at -213 (score 4.5); CTATTGTCGTACGACTT at -63 (score 4.5). Genes: gguR (Avin_05190): Predicted D-glucarate or D-galactorate utilization regulator, GntR family.
